KCNK1 (Homo sapiens): relations recorded in PathBank
The pairs below are inferred automatically from reactions and complexes. Any citations are for those, not for the pair itself.

KCNK1 catalyses a step that follows the step catalysed by SLC12A1 [PMID 7629105, 8640224, 9023774, 9230439, 9452476, 9831708 and 53 more].
KCNK1 catalyses a step that precedes the step catalysed by SLC12A1 [PMID 7629105, 8640224, 9023774, 9230439, 9355073, 9452476 and 55 more].